(Gal)2 (Glc)1 (GlcNAc)1 (Neu5Ac)1 (Cer)1
KEGG glycan G01897

Properties
* Mass: 980.9 (Cer)
* Composition: (Gal)2 (Glc)1 (GlcNAc)1 (Neu5Ac)1 (Cer)1

Cross-references
* CCSD
* GlyTouCan: G43804GS
* JCGGDB: JCGG-STR011402
* LipidBank: GSG1309
